Pathway figure: Fat metabolism in the subcutaneous fat of yaks under long-term energy stress (ES)
Paper: The Study of the Response of Fat Metabolism to Long-Term Energy Stress Based on Serum, Fatty Acid and Transcriptome Profiles in Yaks. Lin Xiong, et al. Animals (Basel). 2020 Jul;10(7):1150. PMC7401609, F3
Text mining of the figure suggests these Homo sapiens genes: TG, AQP7, IL6, LEP, ELOVL7, LIPE, PNPLA2, ELOVL5, FADS1, ACSL6, ACOT8, ACAD9, ACOX3, ACSL3

Caption: The fat metabolism in the subcutaneous fat of yaks under long-term energy stress (ES). ↑: upregulation of gene expression or increased concentration of metabolite or enhanced metabolic pathway; ↓: downregulation of gene expression or decreased concentration of metabolite or diminished metabolic pathway.
